One subsystem of iSFV_1184, a genome-scale metabolic model of Shigella flexneri 5 str. 8401: 26 reactions and 22 genes.

- 5-amino-1-(5-phospho-D-ribosyl)imidazole-4-carboxylate <-> 5-phosphoribosyl-5-carboxyaminoimidazole in the cytosol. Phosphoribosylaminoimidazole carboxylase (mutase rxn) (EC 5.4.99.18), encoded by purE.
- L-Aspartate + Carbamoyl phosphate -> N-Carbamoyl-L-aspartate + H+ + Phosphate in the cytosol. Aspartate carbamoyltransferase (EC 2.1.3.2), encoded by (pyrI and pyrB) or pyrB.
- (S)-Dihydroorotate + H2O <-> N-Carbamoyl-L-aspartate + H+ in the cytosol. Dihydroorotase (EC 3.5.2.3), encoded by pyrC.
- ATP + L-Glutamine + H2O + UTP -> ADP + CTP + L-Glutamate + 2 H+ + Phosphate in the cytosol. CTP synthase (glutamine) (EC 6.3.4.2), encoded by pyrG.
- (S)-Dihydroorotate + Ubiquinone-8 -> Orotate + Ubiquinol-8 in the cytosol. Dihydoorotic acid dehydrogenase (quinone8), encoded by pyrD.
- Orotidine 5'-phosphate + Diphosphate <-> Orotate + 5-Phospho-alpha-D-ribose 1-diphosphate in the cytosol. Orotate phosphoribosyltransferase (EC 2.4.2.10), encoded by pyrE.
- L-Glutamine + H2O + 5-Phospho-alpha-D-ribose 1-diphosphate -> L-Glutamate + Diphosphate + 5-Phospho-beta-D-ribosylamine in the cytosol. Glutamine phosphoribosyldiphosphate amidotransferase (EC 2.4.2.14), encoded by purF.
- ATP + Glycine + 5-Phospho-beta-D-ribosylamine <-> ADP + N1-(5-Phospho-D-ribosyl)glycinamide + H+ + Phosphate in the cytosol. Phosphoribosylglycinamide synthase (EC 6.3.4.13), encoded by purD.
- 10-Formyltetrahydrofolate + N1-(5-Phospho-D-ribosyl)glycinamide <-> N2-Formyl-N1-(5-phospho-D-ribosyl)glycinamide + H+ + 5,6,7,8-Tetrahydrofolate in the cytosol. Phosphoribosylglycinamide formyltransferase (EC 2.1.2.2), encoded by purN.
- ATP + N2-Formyl-N1-(5-phospho-D-ribosyl)glycinamide + L-Glutamine + H2O -> ADP + 2-(Formamido)-N1-(5-phospho-D-ribosyl)acetamidine + L-Glutamate + H+ + Phosphate in the cytosol. Phosphoribosylformylglycinamidine synthase (EC 6.3.5.3), encoded by purL.
- ATP + 2-(Formamido)-N1-(5-phospho-D-ribosyl)acetamidine -> ADP + 5-amino-1-(5-phospho-D-ribosyl)imidazole + 2 H+ + Phosphate in the cytosol. Phosphoribosylaminoimidazole synthase (EC 6.3.3.1), encoded by purM.
- 5-amino-1-(5-phospho-D-ribosyl)imidazole + ATP + Bicarbonate -> 5-phosphoribosyl-5-carboxyaminoimidazole + ADP + H+ + Phosphate in the cytosol. Phosphoribosylaminoimidazole carboxylase (EC 6.3.4.18), encoded by purK.
- 10-Formyltetrahydrofolate + 5-Amino-1-(5-Phospho-D-ribosyl)imidazole-4-carboxamide <-> 5-Formamido-1-(5-phospho-D-ribosyl)imidazole-4-carboxamide + 5,6,7,8-Tetrahydrofolate in the cytosol. Phosphoribosylaminoimidazolecarboxamide formyltransferase (EC 2.1.2.3), encoded by purH.
- H2O + IMP <-> 5-Formamido-1-(5-phospho-D-ribosyl)imidazole-4-carboxamide in the cytosol. IMP cyclohydrolase (EC 2.1.2.3, 3.5.4.10), encoded by purH.
- ATP + Formate + N1-(5-Phospho-D-ribosyl)glycinamide -> ADP + N2-Formyl-N1-(5-phospho-D-ribosyl)glycinamide + H+ + Phosphate in the cytosol. GAR transformylase-T (EC 2.1.2.-), encoded by purT.
- (S)-Dihydroorotate + Menaquinone 8 -> Menaquinol 8 + Orotate in the cytosol. Dihydroorotic acid (menaquinone-8), encoded by pyrD.
- H+ + Orotidine 5'-phosphate -> CO2 + UMP in the cytosol. Orotidine-5'-phosphate decarboxylase (EC 4.1.1.23), encoded by pyrF.
- 5-amino-1-(5-phospho-D-ribosyl)imidazole-4-carboxylate + L-Aspartate + ATP -> (S)-2-[5-Amino-1-(5-phospho-D-ribosyl)imidazole-4-carboxamido]succinate + ADP + H+ + Phosphate in the cytosol. Phosphoribosylaminoimidazolesuccinocarboxamide synthase (EC 6.3.2.6), encoded by purC.
- (S)-2-[5-Amino-1-(5-phospho-D-ribosyl)imidazole-4-carboxamido]succinate <-> 5-Amino-1-(5-Phospho-D-ribosyl)imidazole-4-carboxamide + Fumarate in the cytosol. Adenylosuccinate lyase (EC 4.3.2.2), encoded by purB.
- N6-(1,2-Dicarboxyethyl)-AMP <-> AMP + Fumarate in the cytosol. Adenylsuccinate lyase (EC 4.3.2.2), encoded by purB.
- (S)-Dihydroorotate + Fumarate -> Orotate + Succinate in the cytosol. Fumarate dependent DHORD (EC 1.3.98.1), no gene assigned.
- 5-amino-1-(5-phospho-D-ribosyl)imidazole-4-carboxylate + L-Aspartate + ATP <-> (S)-2-[5-Amino-1-(5-phospho-D-ribosyl)imidazole-4-carboxamido]succinate + ADP + H+ + Phosphate in the cytosol. Phosphoribosylaminoimidazolesuccinocarboxamide synthase (EC 6.3.2.6), encoded by purC.
- L-Aspartate + GTP + IMP -> N6-(1,2-Dicarboxyethyl)-AMP + GDP + 2 H+ + Phosphate in the cytosol. Adenylosuccinate synthase (EC 6.3.4.4), encoded by purA.
- H2O + IMP + NAD+ -> H+ + NADH + Xanthosine 5'-phosphate in the cytosol. IMP dehydrogenase (EC 1.1.1.205), encoded by guaB.
- ATP + L-Glutamine + H2O + Xanthosine 5'-phosphate -> AMP + L-Glutamate + GMP + 2 H+ + Diphosphate in the cytosol. GMP synthase (EC 6.3.5.2), encoded by guaA.
- GMP + 2 H+ + NADPH -> IMP + NADP+ + Ammonium in the cytosol. GMP reductase (EC 1.7.1.7), encoded by guaC.

Genes: purB, purA, purH, purK, purE, pyrI, pyrB, pyrG, pyrD, pyrC, purF, purN, purT, guaB, guaC, guaA, pyrF, pyrE, purD, purM, purC, purL

Subsystem: Purine and Pyrimidine Biosynthesis